Complex: Cyclin Y-CDK16 complex
Organism: Homo sapiens
Complex Portal accession: CPX-379
Also called: Cyclin Y-PCTAIRE-1 complex; Cyclin Y-PCTK1 complex

Cyclin-dependent protein kinase complex which appears to play an essential role in spermatogenesis. The AMPK complex activates Cyclin Y/CDK16 to initiate an early step in the formation of autophagosomes.

Properties: CDKs have a two-lobed structure. The amino-terminal lobe contains beta-sheets, the carboxy-terminal lobe is rich in alpha-helices, and the active site is sandwiched in-between. In the cyclin-free, monomeric form the CDK catalytic cleft is closed by a region known as the T-loop, preventing enzymatic activity. Cyclin binding leads to a conformational change, enabling activation of catalytic activity. Unlike conventional cyclins, cyclin Y contains only a single cyclin fold. Phosphorylation of Cyclin Y at Ser-326 promotes its interaction with CDK16.

Gene Ontology: spermatogenesis (GO:0007283); positive regulation of autophagy (GO:0010508); plasma membrane (GO:0005886); cyclin-dependent protein serine/threonine kinase activity (GO:0004693); cyclin-dependent protein kinase holoenzyme complex (GO:0000307)

Components:
CDK16 (Cyclin-dependent kinase 16, UniProt Q00536)
CCNY (Cyclin-Y, UniProt Q8ND76)

EC: 2.7.11.22
Rhea reactions: RHEA:17989, RHEA:46608
ChEMBL targets: CHEMBL3885550
Evidence: physical interaction evidence used in manual assertion (ECO:0000353); intact:EBI-11615474
References: PMID 19524571, PMID 32098961